Transcriptome Analysis of Ovarian Follicles Reveals Potential Pivotal Genes Associated With Increased and Decreased Rates of Chicken Egg Production
Transcriptome Analysis of Ovarian Follicles Reveals Potential Pivotal Genes Associated With Increased and Decreased Rates of Chicken Egg Production. Xiaoxia Chen, et al. Front Genet. 2021;12:622751. PMC7987945, F6

Predicted protein to protein interaction network of the four co-expressed DEGs in LWF, SYF and LYF follicles of HR and LR hens. (A) Presumed regulatory network of GABRA1 in neuroactive ligand-receptor interaction pathway by using the STRING database; (B) Inferred interaction network of NDUFAB1 in oxidative phosphorylation pathway; (C) Deduced regulatory network of NCAM2 in cell adhesion molecules interaction pathway; (D) Predicted interaction network of LOC424014 in putative methyltransferase.

Automatic matches of the figure's words to Homo sapiens gene names (unchecked): KCNF1, GABRB1, NDUFS6, NDUFAB1, CACNB1, NDUFS7, NDUFS3, NDUFA11, GABRG2, GABRG3, NDUFS4, NDUFC2, NDUFB9, NDUFB10, GABRB3, GABRE, GABRB2, NPL, DLG2, DLG3, DIMT1, DLG1, D2HGDH, NCAM2, DLG4, FANCL, NCAM1, PRNP, RPLP2, TRIP12, LRRTM3, GTF2E2
